Mercuric Chloride
Labeo rohita, Comparative Toxicogenomics Database, MeSH D008627

Mercuric Chloride results in increased expression of protein:
- CRP (PMID 11747291)
